Regulator: 3-[4-(3-chlorophenyl)piperazin-1-yl]-1,1-diphenylpropan-2-ol hydrochloride
Type: chemical
Organism: Homo sapiens
Identifier: CHEBI:64057

Targets:
3-[4-(3-chlorophenyl)piperazin-1-yl]-1,1-diphenylpropan-2-ol hydrochloride (chemical) down-regulates HTR1D by chemical inhibition. Other